A compound

[Properties]
Formula: C10H8O2
Exact mass: 160.0524
Mol weight: 160.17

[Reactions]
2-Hydroxy-4-(2-oxo-1,3-dihydro-2H-inden-1-ylidene)but-2-enoic acid + H2O <=> this compound + Pyruvate (R05544)
this compound + H2O <=> 2-Indanone + CO2 + 2 H+ + 2 e- (R05545)

[Pathways]
Polycyclic aromatic hydrocarbon degradation (map00624)
Microbial metabolism in diverse environments (map01120)

Name of this compound: 1-Formyl-2-indanone
KEGG compound C07726

[Cross-references]
PubChem: 9928
ChEBI: 28779
J-GLOBAL: J2.366.425I
